uhi (ZFIN:ZDB-GENE-070117-2446)
GO-CAM causal activity model. Organism: Danio rerio.

Annotated activities:
- ZDB-GENE-070117-2446 acts causally upstream of or within ventricular system development [PMID 9007242]
- ZDB-GENE-070117-2446 acts causally upstream of or within central nervous system maturation [PMID 9007242]